Protein: Tagln (transgelin)
Species: Rattus norvegicus
Database: PhosphoSitePlus regulatory sites
Protein type: Actin-binding; Motility/polarity/chemotaxis; Nuclear receptor co-regulator
UniProt: P31232

Modified sites with a known effect (3):
- K21 ubiquitylation: VQSKIEKkYDEELEE | function: molecular association, regulation | protein binding: G6PD (induced) | PMID 26291555
- T139 phosphorylation: ALGSLAVtKNDGHYR | domain CH | function: protein degradation; molecular association, regulation | protein binding: IkB-alpha (disrupted) | PMID 25937534
- S181 phosphorylation: VIGLQMGsNRGASQA | domain Calponin | function: protein degradation; molecular association, regulation; ubiquitination; phosphorylation | process: cytoskeletal reorganization; signaling pathway regulation | protein binding: PKCD (disrupted) | note: p47phox phosphorylation, PKCD-p47phox signaling, ROS production induced with vascular remodelling | PMID 22798525
